PCC-0105002
Rattus norvegicus, Comparative Toxicogenomics Database, MeSH C000720847

PCC-0105002 results in increased expression of protein modified form:
- Rhoa (PMID 34428447)

Effects on cell and tissue processes:
- [PCC-0105002 results in decreased response to heat] which results in decreased behavioral response to pain, in Foot (PMID 34428447)
- [PCC-0105002 results in decreased response to mechanical stimulus] which results in decreased behavioral response to pain, in Foot (PMID 34428447)
- [PCC-0105002 results in decreased response to axon injury] which results in increased negative regulation of dendritic spine morphogenesis, in Posterior Horn Cells (PMID 34428447)
- [PCC-0105002 results in decreased response to mechanical stimulus] which results in increased negative regulation of neuronal action potential, in Posterior Horn Cells (PMID 34428447)
- [PCC-0105002 results in decreased response to axon injury] which results in increased negative regulation of synaptic plasticity, in Posterior Horn Cells (PMID 34428447)
- PCC-0105002 results in decreased response to axon injury, in Spinal Nerves (PMID 34428447)
- [PCC-0105002 results in decreased response to axon injury] inhibits the reaction [DLG4 protein binds to NOS1 protein], in Posterior Horn Cells (PMID 34428447)
- [PCC-0105002 results in decreased response to axon injury] which results in decreased expression of DLG4 protein, in Spinal Cord Dorsal Horn (PMID 34428447)
- [PCC-0105002 results in decreased response to axon injury] which results in decreased expression of GRIA1 protein modified form, in Spinal Cord Dorsal Horn (PMID 34428447)
- [PCC-0105002 results in decreased response to axon injury] which results in decreased expression of GRIN2B protein modified form, in Spinal Cord Dorsal Horn (PMID 34428447)
- [PCC-0105002 results in decreased response to axon injury] which results in decreased expression of NOS1 protein, in Spinal Cord Dorsal Horn (PMID 34428447)
- [PCC-0105002 results in decreased response to axon injury] which results in decreased expression of RAC1 protein modified form, in Spinal Cord Dorsal Horn (PMID 34428447)
- [PCC-0105002 results in decreased response to axon injury] which results in decreased expression of SYP protein, in Spinal Cord Dorsal Horn (PMID 34428447)
- [PCC-0105002 results in increased response to axon injury] which results in increased expression of RHOA protein modified form, in Spinal Cord Dorsal Horn (PMID 34428447)
- PCC-0105002 results in decreased response to heat, in Foot (PMID 34428447)
- PCC-0105002 results in decreased response to mechanical stimulus, in Foot (PMID 34428447)
